Glutamylpolyamine synthetase pauA2 (spuB, PA0298)

Organism: Pseudomonas aeruginosa PAO1
Location: Cytoplasmic
General function: spermidine catabolic process, glutamine biosynthetic process, nitrogen compound metabolic process
Specific function: glutamate-ammonia ligase activity, catalytic activity